BRCA1 and BRCA2: different roles in a common pathway of genome protection
BRCA1 and BRCA2: different roles in a common pathway of genome protection. Rohini Roy, et al. Nat Rev Cancer. ;12(1):68-78. PMC4972490, F1

In response to DNA double-strand breaks (DSBs) or replication fork collapse (not shown), sensors (light blue) detect the damage, and signalling mediators recruit or activate effectors that repair the damage and activate cell cycle checkpoints. BRCA1-containing macro-complexes (dark blue) are crucial mediators of the DNA damage response. The BRCA1–abraxas–RAP80 complex associates with ubiquitylated histones near the sites of DNA damage; this is dependent on phosphorylation of histone H2AX (γH2AX), mediator of DNA damage checkpoint protein 1 (MDC1) and RING finger protein 8 (RNF8). The BRCA1–CtBP-interacting protein (CtIP) complex associates with the MRN complex (which is comprised of MRE11, RAD50 and Nijmegen breakage syndrome protein 1 (NBS1)), which senses DSBs and is responsible for DSB resection. The BRCA1–partner and localizer of BRCA2 (PALB2)–BRCA2 complex is important in mediating RAD51-dependent homologous recombination (HR). CHK2-dependent phosphorylation of S988 in BRCA1 appears to be required for the BRCA1–PALB2–BRCA2 effector complex, which is important in RAD51-mediated HR. The BRCA1–BRCA1-interacting protein C-terminal helicase 1 (BRIP1)–DNA topoisomerase 2-binding protein 1 (TOPBP1) complex is associated with DNA repair during replication and may help mediate ataxia telangiectasia and Rad3-related (ATR)–CHK1 signalling, but its precise function is unknown. DNA damage is also recognized by ataxia-telangiectasia mutated (ATM) and ATR kinases, which phosphorylate BRCA1, BRCA1-associated proteins and p53 and mediate signalling to form macro-complexes and activate cell cycle checkpoints.

Possible Homo sapiens genes, matched automatically to the figure's text: H2AX, RNF8, MDC1, BRCA1, ATR, ATM, BRIP1, TOPBP1, PALB2, BRCA2, RAD51, RAD52
Possible Mus musculus genes, matched automatically to the figure's text: H2ax, Rnf8, Mdc1, Brca1, Atr, Atm, Brip1, Topbp1, Palb2, Brca2, Rad51, Rad52
